Reaction: UDP-D-galactose + Quercetin <-> UDP + Quercetin 3-O-beta-D-galactoside (SABIO-RK)

Petunia hybrida: kaempferol 3-O-galactosyltransferase (EC 2.4.1.234).
  - Quercetin + UDP-D-galactose => Quercetin 3-O-beta-D-galactoside + UDP; rate law Michaelis-Menten; recombinant; pH 7.5, 43 °C; Km(Quercetin) 9.6e-07 M, concentration(Quercetin) 1e-06 to 2.5e-05 M, concentration(unknown compound) 5e-05 mg/ml, kcat/Km(Quercetin) 6.23e+07 M^-1 s^-1, kcat 59.8 s^-1, Vmax 0.001223 katal g^-1, concentration(UDP-D-galactose) 0.005 M
  - UDP-D-galactose + Quercetin => UDP + Quercetin 3-O-beta-D-galactoside; rate law Michaelis-Menten; recombinant; pH 7.5, 43 °C; Km(UDP-D-galactose) 0.000387 M, concentration(UDP-D-galactose) 0.0001 to 0.005 M, kcat/Km(UDP-D-galactose) 1.48e+05 M^-1 s^-1, concentration(Quercetin) 2.5e-05 M, concentration(unknown compound) 5e-05 mg/ml, Vmax 0.001175 mol s^-1 g^-1, kcat 57.4 s^-1
  - Quercetin 3-O-beta-D-galactoside + UDP => Quercetin + UDP-D-galactose; rate law Michaelis-Menten; recombinant; pH 6, 43 °C; concentration(unknown compound) 5e-05 mg/ml, Km(Quercetin 3-O-beta-D-galactoside) 2.65e-06 M, concentration(Quercetin 3-O-beta-D-galactoside) 1e-06 to 2.5e-05 M, Vmax 0.001683 mol s^-1 g^-1, concentration(UDP) 0.005 M, kcat 82.3 s^-1, kcat/Km(Quercetin 3-O-beta-D-galactoside) 3.1e+07 M^-1 s^-1
  - UDP + Quercetin 3-O-beta-D-galactoside => UDP-D-galactose + Quercetin; rate law Michaelis-Menten; recombinant; pH 6, 43 °C; kcat/Km(UDP) 8.8e+05 M^-1 s^-1, Vmax 0.001833 katal g^-1, concentration(Quercetin 3-O-beta-D-galactoside) 2.5e-05 M, concentration(UDP) 0.0001 to 0.005 M, Km(UDP) 0.000102 M, kcat 89.6 s^-1, concentration(unknown compound) 5e-05 mg/ml